# KLK7
Organism: Homo sapiens
Protein name: Kallikrein-7

Receptors in cell-cell communication lists:
1. F2RL1 (Proteinase-activated receptor 2): listed by CellChatDB v2; KLK signalling; secreted signaling; PMID 33543017